Pathway figure: Lysosome pathway
Paper: Convergence and divergence of genetic and modular networks between diabetes and breast cancer. Xiaoxu Zhang, et al. J Cell Mol Med. 2015 May;19(5):1094-1102. PMC4420611, F5
Text mining of the figure suggests these Homo sapiens genes: IDS, AGPS, UTY, ABCA2, LAP3, TRA

Caption: Overview of the Lysosome pathway. The module appears in this pathway marked with a red frame.
